Pyridoxal 5'-phosphate salvage in Mycolicibacterium smegmatis (strain ATCC 700084 / mc(2)155) (Mycobacterium smegmatis)

Class: Cofactor metabolism

Sub-pathway: pyridoxal 5'-phosphate from pyridoxamine 5'-phosphate
Step 1 of 1: Pyridoxine/pyridoxamine 5'-phosphate oxidase, gene pdxH (MSMEG_5675), UniProt A0R420, EC 1.4.3.5
  pyridoxamine 5'-phosphate + O2 + H2O = pyridoxal 5'-phosphate + H2O2 + NH4(+) [RHEA:15817]
  pyridoxine 5'-phosphate + O2 = pyridoxal 5'-phosphate + H2O2 [RHEA:15149]
  Cofactors: FMN
  Evidence for the pathway: by sequence model

Sub-pathway: pyridoxal 5'-phosphate from pyridoxine 5'-phosphate
Step 1 of 1: Pyridoxine/pyridoxamine 5'-phosphate oxidase, gene pdxH (MSMEG_5675), UniProt A0R420, EC 1.4.3.5
  pyridoxamine 5'-phosphate + O2 + H2O = pyridoxal 5'-phosphate + H2O2 + NH4(+) [RHEA:15817]
  pyridoxine 5'-phosphate + O2 = pyridoxal 5'-phosphate + H2O2 [RHEA:15149]
  Cofactors: FMN
  Evidence for the pathway: by sequence model
